Text mining of the figure suggests these Homo sapiens genes: ERVK-8, ERVK-10, ERVK-9, ERVK-21, ERVK-18, ERVK-25, ERVK-24, ERVK-19, CSHL1, RBPJ, SMPX, NOTCH1, NOTCH2, NOTCH3, NOTCH4, IK, DYRK3

Caption: Alizarin red staining of the direct co-culture of intact primary OB and transduced EC after 14 days of induced osteogenic differentiation. (A) Illustration of the Notch signaling pathway. The components of the Notch signaling pathway that were inhibited by lentiviral constructs are highlighted in red, while the activated components are shown in green. (B-C) The results of alizarin red staining after direct co-cultivation of OB with modified EC in the OM. The EC were previously modified 48 h prior to co-cultivation with OB using inhibitory (B) and activating (C) lentiviral constructs targeting components of the Notch signaling pathway. As a control of the lentiviral transduction, the shGFP vector was used, the target gene of which is not expressed in cells, as well as cells without viral load. (D) Quantitative assessment of the intensity of alizarin red staining by spectrophotometry. The results were analyzed using ANOVA, *p < 0.05, **p < 0.01, ****p < 0.001 and compared them relative to the control co-culture there EC were transduced by shGFP, the target gene of which is not expressed in the EC (yellow column)
Paper: Endothelial-mesenchymal crosstalk drives osteogenic differentiation of human osteoblasts through Notch signaling. Daria Perepletchikova, et al. Cell Commun Signal. 2025;23(NA). PMC11841332, F4
Pathway figure: Alizarin red staining of the direct co-culture of intact primary OB and transduced EC after 14 days of induced osteogenic differentiation
